Candidate Homo sapiens genes, from OCR of the figure and alias matching: CGAS, IFNB1, TBK1, IRF3

Caption: The cGAS-STING pathway is directly connected to autophagy. cGAS-STING signaling is an innate immune pathway, responsible for the production of type I IFNs. Extracellular stressors such as genotoxic stress or viral infection as well as genomic instability can lead to the appearance of dsDNA in the cytosol. cGAS is activated upon binding dsDNA, which leads to the production of the secondary messenger cGAMP. cGAMP then activates STING, located at the ER, inducing its oligomerization and translocation to the Golgi via the ERGIC. Alternatively, cGAMP can also trigger the activation of STING in neighbouring cells via intercellular transport mediated by gap junctions. At the Golgi, STING induces the phosphorylation of TBK1 and ultimately IRF3 leading to its translocation to the nucleus where phosphorylated IRF3 drives the transcription of type I IFNs. Each distinct step of the cGAS-STING pathway is interconnected with autophagy. For example, STING, upon activation, leads to the formation of autophagosomes at the ERGIC in a WIPI2-dependent manner. This acts as a negative feedback loop by degrading dsDNA and other members of the pathway, such as cGAS or IRF3. Additionally, microautophagy is responsible for the final termination of STING signaling in an ESCRT-dependent manner.
Paper: The interplay between autophagy and cGAS-STING signaling and its implications for cancer. Maximilian Schmid, et al. Front Immunol. 2024;15:1356369. PMC11039819, F2
Pathway figure: Interplay between autophagy and cGAS-STING signaling and its implications for cancer
